A biochemical reaction

Equation:
(11Z,14Z,17Z)-Icosatrienoyl-CoA + Reduced acceptor + Oxygen <=> (5Z,11Z,14Z,17Z)-Icosa-5,11,14,17-tetraenoyl-CoA + Acceptor + 2 H2O

Compounds:
- H2O (C00001, H2O)
- Oxygen (C00007, O2)
- Acceptor (C00028)
- Reduced acceptor (C00030)
- (11Z,14Z,17Z)-Icosatrienoyl-CoA (C16179, C41H68N7O17P3S)
- (5Z,11Z,14Z,17Z)-Icosa-5,11,14,17-tetraenoyl-CoA (C21083, C41H66N7O17P3S)

Substrate-product pairs:
- (11Z,14Z,17Z)-Icosatrienoyl-CoA / (5Z,11Z,14Z,17Z)-Icosa-5,11,14,17-tetraenoyl-CoA (RC00917)

Name of this reaction: (11Z,14Z,17Z)-icosatrienoyl-CoA,acceptor:oxygen oxidoreductase (5,6 cis-dehydrogenating)
KEGG reaction R11058

Enzymes:
- acyl-CoA 5-desaturase (EC 1.14.19.37)

Cross-references:
- RHEA: 42167
